Reaction: S-Methyl-1-thio-D-xylulose 5-phosphate <=> Methanethiol
KEGG reaction R12751

[Equation]
S-Methyl-1-thio-D-xylulose 5-phosphate <=> Methanethiol

[Compounds]
  Methanethiol (C00409, CH4S)
  S-Methyl-1-thio-D-xylulose 5-phosphate (C22359, C6H13O7PS)

[Pathways]
  Cysteine and methionine metabolism (map00270)
  Metabolic pathways (map01100)
